quercetin 3'-sulfate
Homo sapiens, Comparative Toxicogenomics Database, MeSH C531389

Quercetin 3'-sulfate results in decreased expression of mRNA:
- PTGS2 (PMID 14988445)

Interactions in context:
- quercetin 3'-sulfate inhibits the reaction [ALOX5 protein results in increased chemical synthesis of Leukotriene B4] (PMID 18096136)
- quercetin 3'-sulfate inhibits the reaction [SLC22A6 protein affects the susceptibility to adefovir] (PMID 21244849)
- quercetin 3'-sulfate inhibits the reaction [SLC22A6 protein results in increased uptake of p-Aminohippuric Acid] (PMID 21244849)
- SLC22A6 protein results in increased uptake of quercetin 3'-sulfate (PMID 21244849)
- quercetin 3'-sulfate inhibits the reaction [SLC22A8 protein results in increased transport of 4-carboxyfluorescein] (PMID 21244849)
- quercetin 3'-sulfate inhibits the reaction [[lipopolysaccharide, E coli O55-B5 co-treated with TNF protein] results in increased expression of VCAM1 protein] (PMID 17880982)

Effects on cell and tissue processes:
- quercetin 3'-sulfate inhibits the reaction [2,2'-azobis(2-amidinopropane) results in increased lipid catabolic process], in Plasma (PMID 18096136)
